Organism: Clostridium botulinum (strain Eklund 17B / Type B)

Member: Elongation factor P, gene efp (CLL_A2417), UniProt B2TRQ5
  Location: Cytoplasm
  Function: Involved in peptide bond synthesis. Stimulates efficient translation and peptide-bond synthesis on native or reconstituted 70S ribosomes in vitro. Probably functions indirectly by altering the affinity of the ribosome for aminoacyl-tRNA, thus increasing their reactivity as acceptors for peptidyl transferase.
  Evidence for the pathway: by sequence model

Pathway: polypeptide chain elongation (protein biosynthesis) in Clostridium botulinum (strain Eklund 17B / Type B).
